Ortholog: hydroxylysine kinase
KEGG ortholog K18201
Symbol: AGPHD1
EC: 2.7.1.81

## Reactions catalysed
GTP + L-Hydroxylysine <=> GDP + 5-Phosphooxy-L-lysine (R03378)

## Pathways
Lysine degradation (map00310)
Metabolic pathways (map01100)

## Functional classification
Enzymes > 2. Transferases > 2.7  Transferring phosphorus-containing groups > 2.7.1  Phosphotransferases with an alcohol group as acceptor > 2.7.1.81  hydroxylysine kinase

## Genes in model organisms
Homo sapiens (human): HYKK
Mus musculus (house mouse): Hykk
Drosophila melanogaster (fruit fly): CG31751
Rattus norvegicus (rat): Hykk
Danio rerio (zebrafish): hykk.2, hykk.1

## Cross-references
GO: 0047992

## References
Veiga-da-Cunha M et al. Molecular identification of hydroxylysine kinase and of ammoniophospholyases acting on 5-phosphohydroxy-L-lysine and phosphoethanolamine. J Biol Chem 287:7246-55 (2012) doi:10.1074/jbc.M111.323485
